PRR5: pathway-derived functional interactions
Reactome functional interaction network. Organism: Homo sapiens.

PRR5 acts on [activation, catalysis] SGK1.
PRR5 acts on [activation] PRKCA.
PRR5 acts on and is inhibited (-) by [activation, catalysis, inhibition] AKT1.
PRR5 is acted on by [activation] GNA11, GNAQ, TSC1, TSC2.
PRR5 is acted on by [expression control] GATA1.
PRR5 is functionally linked, without direction, to [same complex, shared input] RICTOR.
PRR5 is functionally linked, without direction, to [same complex] DEPTOR, MAPKAP1, MLST8, MTOR.
PRR5 is inhibited by (-) [inhibition] THEM4, TRIB3.